idnK
Escherichia coli K-12 MG1655, RegulonDB 14.5

Location: 4494623-4495186, forward strand
Promoter sequences: the transcription start is the capital letter

Genes in order:
1. idnK (b4268): D-gluconate kinase, thermosensitive

Transcription units:
- idnK, from promoter idnKp (sigma70), start -26 from idnK, sequence tcttatcagtagaaataaaaaaacgtgaaattattatgccgccaggcgtagtatcgcagcAggtaagatgattcaggagat; activated by CRP-cyclic-AMP, IdnR; repressed by GntR. Weak evidence, PMID 14973046.
